Lactose degradation in Streptococcus pyogenes serotype M3 (strain ATCC BAA-595 / MGAS315)

Class: Carbohydrate metabolism

Sub-pathway: D-galactose 6-phosphate and beta-D-glucose from lactose 6-phosphate
Step 1 of 1: 6-phospho-beta-galactosidase, gene lacG (SpyM3_1653), UniProt P0DB40, EC 3.2.1.85
  a 6-phospho-beta-D-galactoside + H2O = D-galactose 6-phosphate + an alcohol [RHEA:24568]
  Evidence for the pathway: by sequence model
